MNXR204473: reaction in the MetaNetX namespace

Reaction: (S)-carnitine (MNXM1105736) [side 1] + O-acetyl-(R)-carnitine (MNXM726103) [side 2] = (S)-carnitine (MNXM1105736) [side 2] + O-acetyl-(R)-carnitine (MNXM726103) [side 1]
Mass and charge balanced. Transport between compartments.
Compounds:
- (S)-carnitine (MNXM1105736; chebi:11060), C7H15NO3, charge 0, SMILES C[N+](C)(C)C[C@@H](O)CC(=O)[O-]
- O-acetyl-(R)-carnitine (MNXM726103; chebi:57589), C9H17NO4, charge 0, SMILES CC(=O)O[C@H](CC(=O)[O-])C[N+](C)(C)C

The same reaction in each source database:
- VMH CRNCARtp: L-Carnitine [cytosol] + O-acetylcarnitine [peroxisome] => O-acetylcarnitine [cytosol] + L-Carnitine [peroxisome]
- VMH r0995: L-Carnitine [cytosol] + O-acetylcarnitine [endoplasmic reticulum] => O-acetylcarnitine [cytosol] + L-Carnitine [endoplasmic reticulum]
- VMH r2433: O-acetylcarnitine [cytosol] + L-Carnitine [mitochondrion] => O-acetylcarnitine [mitochondrion] + L-Carnitine [cytosol]
